The Eukaryotic Riboflavin Transporter (E-RFT) Family (TC 2.A.125)
============================================================

Transporter Classification Database family. Class 2: Electrochemical Potential-driven Transporters; subclass 2.A: Porters (uniporters, symporters, antiporters). Superfamily: Major Facilitator (MFS) Superfamily.

Human and rat plasma membrane riboflavin transporters, hRFT1 and rRFT1, were identified on the basis of a rat kidney mRNA expression database (Horiba et al. 2004). hRFT1 and rRFT1 cDNAs have an open reading frame encoding 448- and 450-amino acid proteins, respectively. Overexpression of hRFT1 or rRFT1 increased the cellular accumulation of [(3)H]riboflavin (Yonezawa et al. 2008). The transfection of small interfering RNA targeting both hRFT1 and hRFT1sv significantly decreased the uptake of [(3)H]riboflavin by HEK-293 and Caco-2 cells. Riboflavin (Km ≈ 40μM) transport is Na+, potential, and pH independent. RFT1 shows low similarity with the TRAP-T porters (2.A.56), nucleoside transporters (2.A.57) and aromatic acid porters (2.A.1.15).

The generalized reaction catalyzed by RFT1 is:

riboflavin (out) ⇌ riboflavin (in)